Reaction: hexadecanedioate + 2 H(+) + NADPH = NADP(+) + 16-oxohexadecanoate + H2O
Mass and charge balanced.

The same reaction in each source database:
- MetaCyc: 16-oxo-palmitate + NADP+ + H2O => hexadecanedioate + NADPH + 2 H+
- ModelSEED: H2O + NADP + 16-Oxo-palmitate = NADPH + 2 H+ + Hexadecanedioate

Names: RXN-9803.c
EC numbers: 1.2.1; 1.2.1.-
Source identifiers: MetaCyc RXN-9803, ModelSEED rxn25848
MetaNetX MNXR122998
